Organism: Acidothermus cellulolyticus (strain ATCC 43068 / DSM 8971 / 11B)

Sub-pathway: L-arginine from L-ornithine and carbamoyl phosphate
Step 1 of 3: Ornithine carbamoyltransferase, gene argF (Acel_1259), UniProt A0LUC1, EC 2.1.3.3
  carbamoyl phosphate + L-ornithine = L-citrulline + phosphate + H(+) [RHEA:19513]
  Location: Cytoplasm
  Function: Reversibly catalyzes the transfer of the carbamoyl group from carbamoyl phosphate (CP) to the N(epsilon) atom of ornithine (ORN) to produce L-citrulline.
  Evidence for the pathway: by sequence model
Step 2 of 3: Argininosuccinate synthase, gene argG (Acel_1257), UniProt A0LUB9, EC 6.3.4.5
  L-citrulline + L-aspartate + ATP = 2-(N(omega)-L-arginino)succinate + AMP + diphosphate + H(+) [RHEA:10932]
  Location: Cytoplasm
  Evidence for the pathway: by sequence model
Step 3 of 3: Argininosuccinate lyase, gene argH (Acel_1256), UniProt A0LUB8, EC 4.3.2.1
  2-(N(omega)-L-arginino)succinate = fumarate + L-arginine [RHEA:24020]
  Location: Cytoplasm
  Evidence for the pathway: by sequence model

Sub-pathway: N(2)-acetyl-L-ornithine from L-glutamate
Step 2 of 4: Acetylglutamate kinase, gene argB (Acel_1261), UniProt A0LUC3, EC 2.7.2.8
  N-acetyl-L-glutamate + ATP = N-acetyl-L-glutamyl 5-phosphate + ADP [RHEA:14629]
  Location: Cytoplasm
  Evidence for the pathway: by sequence model
Step 3 of 4: N-acetyl-gamma-glutamyl-phosphate reductase, gene argC (Acel_1263), UniProt A0LUC5, EC 1.2.1.38
  N-acetyl-L-glutamate 5-semialdehyde + phosphate + NADP(+) = N-acetyl-L-glutamyl 5-phosphate + NADPH + H(+) [RHEA:21588]
  Location: Cytoplasm
  Function: Catalyzes the NADPH-dependent reduction of N-acetyl-5-glutamyl phosphate to yield N-acetyl-L-glutamate 5-semialdehyde.
  Evidence for the pathway: by sequence model

Pathway: L-arginine biosynthesis (amino-acid biosynthesis) in Acidothermus cellulolyticus (strain ATCC 43068 / DSM 8971 / 11B).
